Muscle Fiber Phenotype Shifts in Response to ECM Coatings
Enhancing Skeletal Muscle Fiber Type Transition Through Substrate Coating Alteration in Myoblast Cell Culture. Yhusi Karina Riskawati, et al. Int J Mol Sci. 2025 Jun;26(12). PMC12192587, F4

Pathway Analysis of Muscle Fiber Phenotype Shifts in Response to ECM Coatings. (a) Transition from oxidative to glycolytic muscle fiber phenotype in quadriceps muscles in patients with COPD. This complex pathway illustrates the molecular mechanisms underlying the transition from oxidative to glycolytic muscle fibers in patients with COPD. The capsule-shaped markers in the image represent gene expression levels, with red indicating upregulation and blue indicating downregulation. DEGs are grouped as follows: (1, 2) DEGs from Collagen I versus fibronectin and Geltrex™; (3, 4) DEGs from fibronectin and Geltrex™ versus Collagen I. (b) Selected region of the calcium signaling pathway from IPA analysis of DEGs (Collagen I vs. fibronectin). A focused view of the calcium signaling pathway derived from IPA analysis of the DEGs between Collagen I and fibronectin coatings, demonstrating how calcium ion (Ca2+) influx influences slow muscle fiber type development. Upregulated genes, highlighted in bright colors, include calmodulin, CaMK, Mef2, and Nfat, which promote slow muscle fiber development. Downregulated genes are indicated in blue. The arrows of varying colors, thicknesses, and line styles in the figure are explained in the MetaCore and IPA legends placed beside them

Automatic matches of the figure's words to Homo sapiens gene names (unchecked): CD36, NRF1, HDAC4, ACADM, CPT1A, COPD
